Caption: The Hippo pathway interacts with other signaling pathways. Akt protein kinase B; AMPK AMP-activated protein kinase; GPCR G protein-coupled receptor; JAK-STAT janus kinase and signal transducer and activator of transcription; MAPK mitogen-activated protein kinase; PI3K phosphatidylinositol-3-kinase; RAS rat sarcoma; SMAD mothers against decapentaplegic homolog; TGF transforming growth factor
Paper: The Hippo signaling pathway in leukemia: function, interaction, and carcinogenesis. Negar Noorbakhsh, et al. Cancer Cell Int. 2021;21:705. PMC8710012, F3
Pathway figure: Hippo signaling pathway in leukemia: function, interaction, and carcinogenesis
